Terpenoid backbone biosynthesis in Clostridium ljungdahlii DSM 13528
Subsystem of iHN637, a genome-scale metabolic model of Clostridium ljungdahlii DSM 13528. It holds 1 reaction and 2 genes.

1. Undecaprenyl diphosphate synthase (UDCPDPS), EC 2.5.1.31
   Farnesyl diphosphate + 8 Isopentenyl diphosphate -> 8 Diphosphate + Undecaprenyl diphosphate  (cytosol)
   Genes: CLJU_RS06410 or CLJU_RS17465
   MetaNetX MNXR105043

Genes: CLJU_RS06410, CLJU_RS17465